MNXR151346: reaction in the MetaNetX namespace

Reaction: acetoin + CO2 = H(+) + pyruvate + acetaldehyde
Mass and charge balanced.
Compounds:
- acetoin (MNXM1092472; chebi:15688), C4H8O2, charge 0, SMILES CC(=O)C(C)O
- CO2 (MNXM13; chebi:16526), CO2, charge 0, SMILES O=C=O
- H(+) (MNXM1; mnx:PROTON), H, charge 1, SMILES [H+]
- pyruvate (MNXM23; chebi:15361), C3H3O3, charge -1, SMILES CC(=O)C(=O)[O-]
- acetaldehyde (MNXM75; chebi:15343), C2H4O, charge 0, SMILES CC=O

The same reaction in each source database:
- MetaCyc RXN0-2022: pyruvate + acetaldehyde + H+ => acetoin + CO2
- Rhea 54368: acetaldehyde + pyruvate + H(+) = acetoin + CO2
